Il7r: innate immunity interactions
Curated in InnateDB. Organism: Mus musculus.

Complex of 3 interactors (physical association). anti bait coimmunoprecipitation, thymocyte, PMID 10702271
Complex of 3 interactors (physical association). cross-linking study, pre-B-lymphocyte cell line, PMID 10974032
Complex of 3 interactors (physical association). saturation binding, pro-B cell, peripheral blood, PMID 10974032; protein cross-linking with a bifunctional reagent, pre-B cell, pre-B-lymphocyte cell line, PMID 10974032; protein cross-linking with a bifunctional reagent, epithelial cell, embryonic kidney cell line, PMID 10881176
Complex of 3 interactors (physical association; Il7r dna). electrophoretic mobility shift assay, PMID 15361867
Il7 interacts with Il7r (physical association). protein cross-linking with a bifunctional reagent, precursor B cell, PMID 10974032
Il7r interacts with Foxo1 (physical association; Il7r dna). chromatin immunoprecipitation assay, effector T cell, spleen, PMID 23932570
Il7r interacts with Gabpa (physical association; Il7r dna). pull down, T cell, T-cell lymphoma cell, PMID 15361867; electrophoretic mobility shift assay, PMID 15361867; chromatin immunoprecipitation assays, T cell, spleen, PMID 15361867
Il7r interacts with Gabpb1 (physical association; Il7r dna). chromatin immunoprecipitation assays, T cell, spleen, PMID 15361867
Il7r interacts with Gata3 (physical association; Il7r dna). chromatin immunoprecipitation assay, T cell, spleen, PMID 23708251
Il7r interacts with Sfpi1 (physical association; Il7r dna). chromatin immunoprecipitation assays, pre-B cell, bone marrow, PMID 12832394
Irf4 interacts with Il7r (physical association; Il7r dna). chromatin immunoprecipitation assay, CD8-positive, alpha-beta T cell, spleen, PMID 24056747
Stat4 interacts with Il7r (transcriptional regulation; Il7r dna). chromatin immunoprecipitation array, CD4-positive helper T cell, PMID 19710469